OptFlux repository model iMF721: Glycerophospholipid metabolism
Organism: an organism that the file does not name
10 reactions and 10 genes.
The model file names no subsystems; reactions are grouped by the subsystem or pathway that their identifiers have in BiGG, VMH, KEGG or MetaCyc, so a group may be only a fragment of its pathway.

- H2O + Glycerophosphoethanolamine ⇌ Glycerol-3-phosphate + Aminoethanol in the cytosol. sn-Glycero-3-phosphoethanolamine glycerophosphohydrolase (EC 3.1.4.46), encoded by (PSHAa2483) or (PSHAa2187).
- NAD + Glycerol-3-phosphate ⇌ NADH + H+ + Glycerone-phosphate in the cytosol. sn-Glycerol-3-phosphate:NAD+ 2-oxidoreductase (EC 1.1.1.8), encoded by PSHAa0370.
- FAD + Glycerol-3-phosphate ⇌ Glycerone-phosphate + FADH2 in the cytosol. sn-Glycerol-3-phosphate:(acceptor) 2-oxidoreductase (EC 1.1.99.5), encoded by PSHAa0189.
- NADP + Glycerol-3-phosphate ⇌ NADPH + H+ + Glycerone-phosphate in the cytosol. sn-Glycerol-3-phosphate:NADP+ 2-oxidoreductase (EC 1.1.1.94), encoded by PSHAa0370.
- H2O + Glycerophosphocholine ⇌ Glycerol-3-phosphate + Choline in the cytosol. sn-Glycero-3-phosphocholine glycerophosphohydrolase (EC 3.1.4.46), encoded by (PSHAa2483) or (PSHAa2187).
- Glycerol-3-phosphate + CDP-diacylglycerol ⇌ CMP + Phosphatidylglycerophosphate in the cytosol. CDPdiacylglycerol:sn-glycerol-3-phosphate 3-phosphatidyltransferase (EC 2.7.8.5), encoded by PSHAb0226 and PSHAa1914.
- H2O + Phosphatidylglycerophosphate ⇌ Phosphate + H+ + Phosphatidylglycerol in the cytosol. from Phosphatidylglycerophosphate to Phosphatidylglycerol (EC 3.1.3.27), encoded by PSHAa2368.
- H+ + ps_BS ⇌ CO2 + Phosphatidylethanolamine in the cytosol. Phospatidylserine to Phosphatidylethanolamine (EC 4.1.1.65), encoded by PSHAa0486.
- H2O + Phosphatidylethanolamine ⇌ Carboxylic acid + L-1-Lysophosphatidylethanolamine + H+ in the cytosol. cpd11456 to  2-Acyl-sn-glycero-3-phosphoethanolamine (cpd03557) (EC 3.1.1.32), encoded by PSHAa0175.
- CTP + 1,2-diacyl-sn-glycerol 3-phosphate ⇌ PPi + CDP-diacylglycerol in the cytosol. 1,2-Diacyl-sn-glycerol-3-phosphate to CDP-1,2-diacylglycerol (EC 2.7.7.41), encoded by PSHAa2031.